Reaction: FADH2 (MNXM1105762) + 2 H(+) (MNXM1) + desmosterol (MNXM730572) = FAD (MNXM1364149) + cholesterol (MNXM726122)
Mass and charge balanced.
Compounds:
- FADH2 (MNXM1105762; chebi:58307), C27H33N9O15P2, charge -2, SMILES CC1=CC2=C(C=C1C)N(C[C@H](O)[C@H](O)[C@H](O)COP(=O)([O-])OP(=O)([O-])OC[C@H]1O[C@@H](N3C=NC4=C3N=CN=C4N)[C@H](O)[C@@H]1O)C1=C(N2)C(=O)NC(=O)N1
- H(+) (MNXM1; mnx:PROTON), H, charge 1, SMILES [H+]
- desmosterol (MNXM730572; chebi:17737), C27H44O, charge 0, SMILES CC(C)=CCC[C@@H](C)[C@H]1CC[C@H]2[C@@H]3CC=C4C[C@@H](O)CC[C@]4(C)[C@H]3CC[C@]12C
- FAD (MNXM1364149; chebi:57692), C27H33N9O15P2, charge 0, SMILES CC1=CC2=C(C=C1C)N(C[C@H](O)[C@H](O)[C@H](O)COP(=O)(O)OP(=O)(O)OC[C@H]1O[C@@H](N3C=NC4=C3N=CN=C4N)[C@H](O)[C@@H]1O)C1=NC(=O)NC(=O)C1=N2
- cholesterol (MNXM726122; chebi:16113), C27H46O, charge 0, SMILES CC(C)CCC[C@@H](C)[C@H]1CC[C@H]2[C@@H]3CC=C4C[C@@H](O)CC[C@]4(C)[C@H]3CC[C@]12C

The same reaction in each source database:
- BiGG: Chsterol c + Flavin adenine dinucleotide oxidized = Desmosterol; 3beta-cholesta-5,24-dien-3-ol + Flavin adenine dinucleotide reduced
- VMH: Flavin adenine dinucleotide reduced + desmosterol => cholesterol + Flavin adenine dinucleotide oxidized

Names: 24-dehydrocholesterol reductase [Precursor]

Source identifiers: BiGG DHCR243r, VMH DHCR243r
MetaNetX MNXR97382
